MXI1: innate immunity interactions
Curated in InnateDB. Organism: Homo sapiens.

APP physically associates with MXI1 (physical association). protein array, PMID 21832049